Type: chemical
Organism: Homo sapiens

Targets:
1. [this chemical] down-regulates F10 by chemical inhibition. Other

Regulator: BMS-740808
Identifier: CID:6914623